almotriptan
Homo sapiens, Comparative Toxicogenomics Database, MeSH C409045

Interactions in context:
- CYP1A1 protein results in decreased methylation of almotriptan (PMID 12642466)
- CYP1A1 protein results in increased hydroxylation of almotriptan (PMID 12642466)
- CYP1A1 protein results in increased metabolism of almotriptan (PMID 12642466)
- CYP1A2 protein results in decreased methylation of almotriptan (PMID 12642466)
- CYP2C19 protein results in decreased methylation of almotriptan (PMID 12642466)
- CYP2C8 protein results in decreased methylation of almotriptan (PMID 12642466)
- CYP2D6 protein results in decreased methylation of almotriptan (PMID 12642466)
- CYP2D6 protein results in increased hydroxylation of almotriptan (PMID 12642466)
- CYP3A4 protein results in decreased methylation of almotriptan (PMID 12642466)
- CYP3A4 protein results in increased hydroxylation of almotriptan (PMID 12642466)
- FMO3 protein results in increased oxidation of almotriptan (PMID 12642466)
- HTR1B affects the reaction [almotriptan inhibits the reaction [Colforsin results in increased abundance of Cyclic AMP]] (PMID 11134654)
- MAOA protein results in increased metabolism of almotriptan (PMID 12642466)

Effects on cell and tissue processes:
- almotriptan affects regulation of blood pressure, in Cardiovascular System (PMID 11907491)
